Drug: Phenolate sodium (USAN)
KEGG drug D05455

Properties:
* Formula: C6H5O. Na
* Exact mass: 116.0238
* Mol weight: 116.09

Efficacy:
* Disinfectant

Cross-references:
* CAS: 139-02-6
* PubChem: 47207124
* ChEBI: 52476
* LigandBox: D05455
* NIKKAJI: J5.639A
